Curated chemical-gene interactions, Comparative Toxicogenomics Database
Organism: Homo sapiens

The compound results in increased expression of mRNA:
- BCL2A1, BCL6, BIRC3, BTG1, CTH, CXCL8, CXCR4, DENND5A, DNAJB9, EGR3, ELOVL6, EVI2A, FILIP1L, GADD45A, HERC5, HIVEP2, HMOX1, HNRNPLL, IFIT1, IFIT2, IFIT3, IFNGR2, MAP3K8, MXD1, NCF2, NEDD9, NFAT5, NFIB, NFKBIA, PELI1, PMAIP1, PRNP, PTGER2, RAB8B, RELB, RNF149, SESN2, SLC38A2, SLC7A11, STX11, TNFAIP3, USP18, XBP1, ZC3HAV1, ZCCHC2 (PMID 20359517)
- MMP9, NFE2L2 (PMID 34280354)

The compound affects the expression of mRNA:
- CDH1 (PMID 34280354)

The compound results in decreased expression of mRNA:
- CYP1B1 (PMID 20359517)

The compound results in increased methylation of promoter:
- DAPK1 (PMID 15172992)

Interactions in context:
- [Particulate Matter co-treated with the compound] results in decreased expression of ADRB1 mRNA (PMID 30503853)
- carazolol inhibits the reaction [[Particulate Matter co-treated with the compound] results in increased expression of CXCL8 mRNA] (PMID 30503853)
- [Particulate Matter co-treated with the compound] results in increased expression of CXCL8 mRNA (PMID 30503853)
- CYP2E1 protein results in increased oxidation of the compound (PMID 1664256)
- GSTT1 gene polymorphism affects the metabolism of the compound (PMID 7979958)
- GSTT1 protein affects the metabolism of the compound (PMID 14727918, 15683365)
- GSTT1 protein alternative form affects the susceptibility to the compound (PMID 20837120)
- GSTT1 protein results in increased metabolism of the compound (PMID 11446825, 12054768)
- [Particulate Matter co-treated with the compound] results in increased expression of HMOX1 mRNA (PMID 30503853)
- [Particulate Matter co-treated with the compound] results in increased expression of IL1A mRNA (PMID 30503853)
- carazolol inhibits the reaction [[Particulate Matter co-treated with the compound] results in increased expression of MMP1 mRNA] (PMID 30503853)
- [Particulate Matter co-treated with the compound] results in increased expression of MMP1 mRNA (PMID 30503853)
- 1-(2-(3-(4-methoxyphenyl)propoxy)-4-methoxyphenylethyl)-1H-imidazole inhibits the reaction [[Particulate Matter co-treated with the compound] results in increased expression of PTGS2 mRNA] (PMID 30503853)
- carazolol inhibits the reaction [[Particulate Matter co-treated with the compound] results in increased expression of PTGS2 mRNA] (PMID 30503853)
- [Particulate Matter co-treated with the compound] results in increased expression of PTGS2 mRNA (PMID 30503853)
- [Particulate Matter co-treated with the compound] results in increased expression of SERPINB2 mRNA (PMID 30503853)

Effects on cell and tissue processes:
- the compound results in decreased cell-abiotic substrate adhesion, in Bile Ducts, Epithelial Cells, Cell Line, Transformed (PMID 34280354)
- [the compound results in decreased cell-abiotic substrate adhesion] which results in increased expression of CDH1 mRNA, in Bile Ducts, Epithelial Cells, Cell Line, Transformed (PMID 34280354)
- [the compound results in decreased cell-abiotic substrate adhesion] which results in increased expression of CXCL8 mRNA, in Bile Ducts, Epithelial Cells, Cell Line, Transformed (PMID 34280354)
- [the compound results in decreased cell-abiotic substrate adhesion] which results in increased expression of MKI67 mRNA, in Bile Ducts, Epithelial Cells, Cell Line, Transformed (PMID 34280354)
- [the compound results in decreased cell-abiotic substrate adhesion] which results in increased expression of MMP9 mRNA, in Bile Ducts, Epithelial Cells, Cell Line, Transformed (PMID 34280354)
- [the compound results in decreased cell-abiotic substrate adhesion] which results in increased expression of NFE2L2 mRNA, in Bile Ducts, Epithelial Cells, Cell Line, Transformed (PMID 34280354)
- the compound results in increased cell chemotaxis, in Bile Ducts, Epithelial Cells, Tumor Cells, Cultured (PMID 34280354)
- [the compound results in increased cell chemotaxis] which results in increased expression of CXCL8 mRNA, in Bile Ducts, Epithelial Cells, Tumor Cells, Cultured (PMID 34280354)
- the compound results in increased cell migration, in Bile Ducts, Epithelial Cells, Tumor Cells, Cultured (PMID 34280354)
- [the compound results in increased cell migration] which results in increased expression of CXCL8 mRNA, in Bile Ducts, Epithelial Cells, Tumor Cells, Cultured (PMID 34280354)
- [the compound results in increased cell migration] which results in increased expression of MMP9 mRNA, in Bile Ducts, Epithelial Cells, Tumor Cells, Cultured (PMID 34280354)
- the compound results in increased cellular response to DNA damage stimulus, in Bile Ducts, Epithelial Cells, Cell Line, Transformed (PMID 34280354)
- [the compound results in increased cellular response to DNA damage stimulus] which results in decreased expression of CDH1 mRNA, in Bile Ducts, Epithelial Cells, Cell Line, Transformed (PMID 34280354)
- [the compound results in increased cellular response to DNA damage stimulus] which results in increased abundance of 8-Hydroxy-2'-Deoxyguanosine, in Bile Ducts, Epithelial Cells, Cell Line, Transformed (PMID 34280354)
- [the compound results in increased cellular response to DNA damage stimulus] which results in increased abundance of 8-nitroguanine, in Bile Ducts, Epithelial Cells, Cell Line, Transformed (PMID 34280354)
- [the compound results in increased cellular response to DNA damage stimulus] which results in increased expression of CXCL8 mRNA, in Bile Ducts, Epithelial Cells, Cell Line, Transformed (PMID 34280354)
- [the compound results in increased cellular response to DNA damage stimulus] which results in increased expression of MMP9 mRNA, in Bile Ducts, Epithelial Cells, Cell Line, Transformed (PMID 34280354)
- [the compound results in increased cellular response to DNA damage stimulus] which results in increased expression of NFE2L2 mRNA, in Bile Ducts, Epithelial Cells, Cell Line, Transformed (PMID 34280354)
- Acetylcysteine inhibits the reaction [the compound results in decreased positive regulation of cell population proliferation], in Jurkat Cells (PMID 23559643)
- the compound results in decreased positive regulation of cell population proliferation, in Jurkat Cells (PMID 23559643)
- 1-(2-(3-(4-methoxyphenyl)propoxy)-4-methoxyphenylethyl)-1H-imidazole inhibits the reaction [[Particulate Matter co-treated with the compound] results in increased positive regulation of cytosolic calcium ion concentration], in Microvessels, Endothelial Cells, Cell Line (PMID 30503853)
- ADRB1 promotes the reaction [[Particulate Matter co-treated with the compound] results in increased positive regulation of cytosolic calcium ion concentration], in HEK293 Cells (PMID 30503853)
- ADRB2 promotes the reaction [[Particulate Matter co-treated with the compound] results in increased positive regulation of cytosolic calcium ion concentration], in HEK293 Cells (PMID 30503853)
- carazolol inhibits the reaction [[Particulate Matter co-treated with the compound] results in increased positive regulation of cytosolic calcium ion concentration], in Microvessels, Endothelial Cells, Cell Line (PMID 30503853)
- the compound results in increased positive regulation of cytosolic calcium ion concentration, in Jurkat Cells (PMID 23559643)
- [Particulate Matter co-treated with the compound] results in increased positive regulation of cytosolic calcium ion concentration, in Microvessels, Endothelial Cells, Cell Line (PMID 30503853)
- [Particulate Matter co-treated with the compound] results in increased positive regulation of cytosolic calcium ion concentration, in HEK293 Cells (PMID 30503853)
- the compound results in increased positive regulation of reactive oxygen species biosynthetic process, in Jurkat Cells (PMID 23559643)

Compound: Methylene Chloride (MeSH D008752)
